Operon: sseA
Organism: Escherichia coli K-12 MG1655
Source: RegulonDB 14.5
Location: 2652494-2653339, forward strand
Promoter sequences: the transcription start is the capital letter

Genes in order:
1. sseA (b2521): 3-mercaptopyruvate sulfurtransferase

Transcription units:
- sseA, from promoter sseAp, start -103 from sseA, sequence tattatgcgtgagaatttacgttatgtaattcagtatcacgcccatacaatccgaattttAgtgagaattgtggctcagac. Weak evidence, PMID 32385082.
